Pathway figure: Integration of lipid metabolic and inflammatory signaling in macrophages by LXRs
Paper: Liver X receptors as integrators of metabolic and inflammatory signaling. Noam Zelcer, et al. J Clin Invest. 2006 Mar 1;116(3):607-614. PMC1386115, Figure 3
Candidate Homo sapiens genes, from OCR of the figure and alias matching: TLR4, TLR3, NOD2, IRF3, ABCA1, ABCG1, IL1B, TNF, MT-CO1, MMP9

Caption: Integration of lipid metabolic and inflammatory signaling in macrophages by LXRs. Recognition of cytokines, bacterial components, or intact pathogens by their corresponding receptors initiates expression of proinflammatory genes (e.g., iNOS). Activation of the TLR3/4 receptors by these signals blocks LXR-dependent gene transcription and cholesterol efflux from macrophages via an IFN regulatory factor 3–dependent (IRF3-dependent) pathway. On the other hand, ligand activation of LXRs inhibits NF-κB–dependent induction of inflammatory gene expression. Intracellular bacteria induce LXRα expression, possibly through a NOD2-dependent pathway, and promote macrophage survival, through induction of Api6 (also known as AIM and SPα) and other targets.
